Complex: PRMT5 complex
Species: Homo sapiens
Database: CORUM
Description: PRMT5 (protein-arginine methyltransferase) formes distinct homo-oligomeric complexes, including a dimer and tetramer. Recombinant PRMT5 protein methylates myelin basic protein, histone, and the amino terminus of fibrillarin.
Functions: cytoplasm; protein methylation; protein hydroxylation
Purification: anti tag coimmunoprecipitation; cosedimentation through density gradient
Reference: PMID 11152681

Subunits (1):
- PRMT5 (protein arginine methyltransferase 5): Protein arginine N-methyltransferase 5; 4 copies
